One subsystem of Pseudomonas aeruginosa UCBPP-PA14 (BioModels MODEL2106110001), a genome-scale metabolic model of Pseudomonas aeruginosa UCBPP-PA14: 147 reactions and 20 genes (part 2 of 2).

73. 10-methyl-3-hydroxy-dodecanoyl-ACP hydro-lyase, EC 4.2.1.0
   10-methyl-3-hydroxy-dodecanoyl-ACP <-> H2O + 10-methyl-trans-dodec-2-enoyl-ACP  (cytosol)
   Genes: fabZ
   Note: *JAB 12/19/13 - fatty acid and lipid pathways from Burk mods, GPRs double checked by JAB

74. 10-methyl-trans-dodec-2-enoyl-ACP:NAD+ oxidoreductase (A-specific), EC 1.3.1.0
   NADH + H+ + 10-methyl-trans-dodec-2-enoyl-ACP -> NAD + 10-methyl-dodecanoyl-ACP  (cytosol)
   Genes: fabI
   Note: *JAB 12/19/13 - fatty acid and lipid pathways from Burk mods, GPRs double checked by JAB

75. 4-methyl-pentanoyl-ACP:malonyl-[acyl-carrier-protein] C-acyltransferase (decarboxylating), EC 2.3.1.0
   H+ + Malonyl-acyl-carrierprotein- + 4-methyl-pentanoyl-ACP -> CO2 + ACP + 6-methyl-3-oxo-heptanoyl-ACP  (cytosol)
   Genes: fabB
   Note: *JAB 12/19/13 - fatty acid and lipid pathways from Burk mods, GPRs double checked by JAB

76. 6-methyl-3-oxo-heptanoyl-ACP:NADP+ oxidoreductase, EC 1.1.1.0
   NADPH + H+ + 6-methyl-3-oxo-heptanoyl-ACP <-> NADP + 6-methyl-3-hydroxy-heptanoyl-ACP  (cytosol)
   Genes: fabG
   Note: *JAB 02/19/14 - PA2967 is fabG (nadp specific), PA4389 is not annotated but a good match to PA2967 and apparently essential. Removing PA4389 for now because PA2967 is the canonical gene performing this function and has been studied, Other genes removed include: (PA1827) or (PA4089) or (PA2142) or (PA5524) *JAB 12/19/13 - fatty acid and lipid pathways from Burk mods, GPRs double checked by JAB

77. 6-methyl-3-hydroxy-heptanoyl-ACP hydro-lyase, EC 4.2.1.0
   6-methyl-3-hydroxy-heptanoyl-ACP <-> H2O + 6-methyl-trans-hept-2-enoyl-ACP  (cytosol)
   Genes: fabZ
   Note: *JAB 12/19/13 - fatty acid and lipid pathways from Burk mods, GPRs double checked by JAB

78. 6-methyl-trans-hept-2-enoyl-ACP:NAD+ oxidoreductase (A-specific), EC 1.3.1.0
   NADH + H+ + 6-methyl-trans-hept-2-enoyl-ACP -> NAD + 6-methyl-heptanoyl-ACP  (cytosol)
   Genes: fabI
   Note: *JAB 06/22/14 - fabI (nad specific); JAB 12/19/13 - fatty acid and lipid pathways from Burk mods, GPRs double checked by JAB

79. 6-methyl-heptanoyl-ACP:malonyl-[acyl-carrier-protein] C-acyltransferase (decarboxylating), EC 2.3.1.0
   H+ + Malonyl-acyl-carrierprotein- + 6-methyl-heptanoyl-ACP -> CO2 + ACP + 8-methyl-3-oxo-nonanoyl-ACP  (cytosol)
   Genes: fabB
   Note: *JAB 12/19/13 - fatty acid and lipid pathways from Burk mods, GPRs double checked by JAB

80. 8-methyl-3-oxo-nonanoyl-ACP:NADP+ oxidoreductase, EC 1.1.1.0
   NADPH + H+ + 8-methyl-3-oxo-nonanoyl-ACP <-> NADP + 8-methyl-3-hydroxy-nonanoyl-ACP  (cytosol)
   Genes: fabG
   Note: *JAB 02/19/14 - PA2967 is fabG (nadp specific), PA4389 is not annotated but a good match to PA2967 and apparently essential. Removing PA4389 for now because PA2967 is the canonical gene performing this function and has been studied, Other genes removed include: (PA1827) or (PA4089) or (PA2142) or (PA5524) *JAB 12/19/13 - fatty acid and lipid pathways from Burk mods, GPRs double checked by JAB

81. 8-methyl-3-hydroxy-nonanoyl-ACP hydro-lyase, EC 4.2.1.0
   8-methyl-3-hydroxy-nonanoyl-ACP <-> H2O + 8-methyl-trans-non-2-enoyl-ACP  (cytosol)
   Genes: fabZ
   Note: *JAB 12/19/13 - fatty acid and lipid pathways from Burk mods, GPRs double checked by JAB

82. 8-methyl-trans-non-2-enoyl-ACP:NAD+ oxidoreductase (A-specific), EC 1.3.1.0
   NADH + H+ + 8-methyl-trans-non-2-enoyl-ACP -> NAD + 8-methyl-nonanoyl-ACP  (cytosol)
   Genes: fabI
   Note: *JAB 06/22/14 - fabI (nad specific); JAB 12/19/13 - fatty acid and lipid pathways from Burk mods, GPRs double checked by JAB

83. 8-methyl-nonanoyl-ACP:malonyl-[acyl-carrier-protein] C-acyltransferase (decarboxylating), EC 2.3.1.0
   H+ + Malonyl-acyl-carrierprotein- + 8-methyl-nonanoyl-ACP -> CO2 + ACP + 10-methyl-3-oxo-undecanoyl-ACP  (cytosol)
   Genes: fabB
   Note: *JAB 12/19/13 - fatty acid and lipid pathways from Burk mods, GPRs double checked by JAB

84. 10-methyl-3-oxo-undecanoyl-ACP:NADP+ oxidoreductase, EC 1.1.1.0
   NADPH + H+ + 10-methyl-3-oxo-undecanoyl-ACP <-> NADP + 10-methyl-3-hydroxy-undecanoyl-ACP  (cytosol)
   Genes: fabG
   Note: *JAB 02/19/14 - PA2967 is fabG (nadp specific), PA4389 is not annotated but a good match to PA2967 and apparently essential. Removing PA4389 for now because PA2967 is the canonical gene performing this function and has been studied, Other genes removed include: (PA1827) or (PA4089) or (PA2142) or (PA5524) *JAB 12/19/13 - fatty acid and lipid pathways from Burk mods, GPRs double checked by JAB

85. 10-methyl-3-hydroxy-undecanoyl-ACP hydro-lyase, EC 4.2.1.0
   10-methyl-3-hydroxy-undecanoyl-ACP <-> H2O + 10-methyl-trans-undec-2-enoyl-ACP  (cytosol)
   Genes: fabZ
   Note: *JAB 12/19/13 - fatty acid and lipid pathways from Burk mods, GPRs double checked by JAB

86. 10-methyl-trans-undec-2-enoyl-ACP:NAD+ oxidoreductase (A-specific), EC 1.3.1.0
   NADH + H+ + 10-methyl-trans-undec-2-enoyl-ACP -> NAD + 10-methyl-undecanoyl-ACP  (cytosol)
   Genes: fabI
   Note: *JAB 06/22/14 - fabI (nad specific); JAB 12/19/13 - fatty acid and lipid pathways from Burk mods, GPRs double checked by JAB

87. 5-methyl-hexanoyl-ACP:malonyl-[acyl-carrier-protein] C-acyltransferase (decarboxylating), EC 2.3.1.0
   H+ + Malonyl-acyl-carrierprotein- + 5-methyl-hexanoyl-ACP -> CO2 + ACP + 7-methyl-3-oxo-octanoyl-ACP  (cytosol)
   Genes: fabB
   Note: *JAB 12/19/13 - fatty acid and lipid pathways from Burk mods, GPRs double checked by JAB

88. 7-methyl-3-oxo-octanoyl-ACP:NADP+ oxidoreductase, EC 1.1.1.0
   NADPH + H+ + 7-methyl-3-oxo-octanoyl-ACP <-> NADP + 7-methyl-3-hydroxy-octanoyl-ACP  (cytosol)
   Genes: fabG
   Note: *JAB 02/19/14 - PA2967 is fabG (nadp specific), PA4389 is not annotated but a good match to PA2967 and apparently essential. Removing PA4389 for now because PA2967 is the canonical gene performing this function and has been studied, Other genes removed include: (PA1827) or (PA4089) or (PA2142) or (PA5524) *JAB 12/19/13 - fatty acid and lipid pathways from Burk mods, GPRs double checked by JAB

89. 7-methyl-3-hydroxy-octanoyl-ACP hydro-lyase, EC 4.2.1.0
   7-methyl-3-hydroxy-octanoyl-ACP <-> H2O + 7-methyl-trans-oct-2-enoyl-ACP  (cytosol)
   Genes: fabZ
   Note: *JAB 12/19/13 - fatty acid and lipid pathways from Burk mods, GPRs double checked by JAB

90. 7-methyl-trans-oct-2-enoyl-ACP:NAD+ oxidoreductase (A-specific), EC 1.3.1.0
   NADH + H+ + 7-methyl-trans-oct-2-enoyl-ACP -> NAD + 7-methyl-octanoyl-ACP  (cytosol)
   Genes: fabI
   Note: *JAB 06/22/14 - fabI (nad specific); JAB 12/19/13 - fatty acid and lipid pathways from Burk mods, GPRs double checked by JAB

91. 7-methyl-octanoyl-ACP:malonyl-[acyl-carrier-protein] C-acyltransferase (decarboxylating), EC 2.3.1.0
   H+ + Malonyl-acyl-carrierprotein- + 7-methyl-octanoyl-ACP -> CO2 + ACP + 9-methyl-3-oxo-decanoyl-ACP  (cytosol)
   Genes: fabB
   Note: *JAB 12/19/13 - fatty acid and lipid pathways from Burk mods, GPRs double checked by JAB

92. 9-methyl-3-oxo-decanoyl-ACP:NADP+ oxidoreductase, EC 1.1.1.0
   NADPH + H+ + 9-methyl-3-oxo-decanoyl-ACP <-> NADP + 9-methyl-3-hydroxy-decanoyl-ACP  (cytosol)
   Genes: fabG
   Note: *JAB 02/19/14 - PA2967 is fabG (nadp specific), PA4389 is not annotated but a good match to PA2967 and apparently essential. Removing PA4389 for now because PA2967 is the canonical gene performing this function and has been studied, Other genes removed include: (PA1827) or (PA4089) or (PA2142) or (PA5524) *JAB 12/19/13 - fatty acid and lipid pathways from Burk mods, GPRs double checked by JAB

93. 9-methyl-3-hydroxy-decanoyl-ACP hydro-lyase, EC 4.2.1.0
   9-methyl-3-hydroxy-decanoyl-ACP <-> H2O + 9-methyl-trans-dec-2-enoyl-ACP  (cytosol)
   Genes: fabZ
   Note: *JAB 12/19/13 - fatty acid and lipid pathways from Burk mods, GPRs double checked by JAB

94. 9-methyl-trans-dec-2-enoyl-ACP:NAD+ oxidoreductase (A-specific), EC 1.3.1.0
   NADH + H+ + 9-methyl-trans-dec-2-enoyl-ACP -> NAD + 9-methyl-decanoyl-ACP  (cytosol)
   Genes: fabI
   Note: *JAB 06/22/14 - fabI (nad specific); JAB 12/19/13 - fatty acid and lipid pathways from Burk mods, GPRs double checked by JAB

95. 9-methyl-decanoyl-ACP:malonyl-[acyl-carrier-protein] C-acyltransferase (decarboxylating), EC 2.3.1.0
   H+ + Malonyl-acyl-carrierprotein- + 9-methyl-decanoyl-ACP -> CO2 + ACP + 11-methyl-3-oxo-dodecanoyl-ACP  (cytosol)
   Genes: fabB
   Note: *JAB 12/19/13 - fatty acid and lipid pathways from Burk mods, GPRs double checked by JAB

96. 11-methyl-3-oxo-dodecanoyl-ACP:NADP+ oxidoreductase, EC 1.1.1.0
   NADPH + H+ + 11-methyl-3-oxo-dodecanoyl-ACP <-> NADP + 11-methyl-3-hydroxy-dodecanoyl-ACP  (cytosol)
   Genes: fabG
   Note: *JAB 02/19/14 - PA2967 is fabG (nadp specific), PA4389 is not annotated but a good match to PA2967 and apparently essential. Removing PA4389 for now because PA2967 is the canonical gene performing this function and has been studied, Other genes removed include: (PA1827) or (PA4089) or (PA2142) or (PA5524) *JAB 12/19/13 - fatty acid and lipid pathways from Burk mods, GPRs double checked by JAB

97. 11-methyl-3-hydroxy-dodecanoyl-ACP hydro-lyase, EC 4.2.1.0
   11-methyl-3-hydroxy-dodecanoyl-ACP <-> H2O + 11-methyl-trans-dodec-2-enoyl-ACP  (cytosol)
   Genes: fabZ
   Note: *JAB 12/19/13 - fatty acid and lipid pathways from Burk mods, GPRs double checked by JAB

98. 11-methyl-trans-dodec-2-enoyl-ACP:NAD+ oxidoreductase (A-specific), EC 1.3.1.0
   NADH + H+ + 11-methyl-trans-dodec-2-enoyl-ACP -> NAD + 11-methyl-dodecanoyl-ACP  (cytosol)
   Genes: fabI
   Note: *JAB 06/22/14 - fabI (nad specific); JAB 12/19/13 - fatty acid and lipid pathways from Burk mods, GPRs double checked by JAB

99. Butyryl-[acyl-carrier protein]:malonyl-[acyl-carrier-protein]C-acyltransferase (decarboxylating), EC 2.3.1.41, 2.3.1.85, 2.3.1.86, 2.3.1.179, 2.3.1.180
   H+ + Butyryl-ACP + Malonyl-acyl-carrierprotein- -> CO2 + 3-Oxohexanoyl-[acp] + ACP  (cytosol)
   Genes: fabB
   KEGG R04952

100. Decanoyl-[acyl-carrier protein]:malonyl-[acyl-carrier-protein] C-acyltransferase, EC 2.3.1.41, 2.3.1.85, 2.3.1.86, 2.3.1.179, 2.3.1.180
   H+ + Decanoyl-ACP + Malonyl-acyl-carrierprotein- -> CO2 + 3-oxododecanoyl-acp + ACP  (cytosol)
   Genes: fabB
   KEGG R04963

101. Hexadecanoyl-[acyl-carrier-protein]:malonyl-[acyl-carrier-protein]  C-acyltransferase
   H+ + Malonyl-acyl-carrierprotein- + Palmitoyl-ACP -> CO2 + ACP + 3-Oxostearoyl-[acp]  (cytosol)
   Genes: fabB
   Note: *ASB 03/25/14 - tentative subsystem assignment; JAB 01/31/14 - changed bounds to match other related reactions

102. Hexanoyl-[acyl-carrier protein]:malonyl-[acyl-carrier-protein] C-acyltransferase, EC 2.3.1.41, 2.3.1.85, 2.3.1.86, 2.3.1.179, 2.3.1.180
   H+ + Hexanoyl-ACP + Malonyl-acyl-carrierprotein- -> CO2 + 3-oxooctanoyl-acp + ACP  (cytosol)
   Genes: fabB
   KEGG R04957

103. Octanoyl-[acyl-carrier protein]:malonyl-[acyl-carrier-protein]   C-acyltransferase (decarboxylating), EC 2.3.1.41, 2.3.1.85, 2.3.1.86, 2.3.1.179, 2.3.1.180
   H+ + Octanoyl-ACP + Malonyl-acyl-carrierprotein- -> CO2 + 3-oxodecanoyl-acp + ACP  (cytosol)
   Genes: fabB
   KEGG R04960

104. Tetradecanoyl-[acyl-carrier-protein]:malonyl-[acyl-carrier-protein]  C-acyltransferase, EC 2.3.1.41, 2.3.1.85, 2.3.1.86, 2.3.1.179, 2.3.1.180
   H+ + Myristoyl-ACP + Malonyl-acyl-carrierprotein- -> CO2 + 3-oxohexadecanoyl-acp + ACP  (cytosol)
   Genes: fabB
   KEGG R04968

105. beta-ketoacyl-ACP synthase (2), EC 2.3.1.179, 2.3.1.180, 2.3.1.41, 2.3.1.85, 2.3.1.86
   Acetyl-CoA + H+ + Malonyl-acyl-carrierprotein- -> CoA + CO2 + Acetoacetyl-ACP  (cytosol)
   Genes: fabH2
   KEGG R10707; MetaNetX MNXR3153

106. 5-methyl-3-oxo-hexanoyl-ACP:NADP+ oxidoreductase, EC 1.1.1.0
   NADPH + H+ + 5-methyl-3-oxo-hexanoyl-ACP <-> NADP + 5-methyl-3-hydroxy-hexanoyl-ACP  (cytosol)
   Genes: fabG
   Note: *JAB 02/19/14 - PA2967 is fabG (nadp specific), PA4389 is not annotated but a good match to PA2967 and apparently essential. Removing PA4389 for now because PA2967 is the canonical gene performing this function and has been studied, Other genes removed include: (PA1827) or (PA4089) or (PA2142) or (PA5524) *JAB 12/19/13 - fatty acid and lipid pathways from Burk mods, GPRs double checked by JAB

107. 5-methyl-3-hydroxy-hexanoyl-ACP hydro-lyase, EC 4.2.1.0
   5-methyl-3-hydroxy-hexanoyl-ACP <-> H2O + 5-methyl-trans-hex-2-enoyl-ACP  (cytosol)
   Genes: fabZ
   Note: *JAB 12/19/13 - fatty acid and lipid pathways from Burk mods, GPRs double checked by JAB

108. 5-methyl-trans-hex-2-enoyl-ACP:NAD+ oxidoreductase (A-specific), EC 1.3.1.0
   NADH + H+ + 5-methyl-trans-hex-2-enoyl-ACP -> NAD + 5-methyl-hexanoyl-ACP  (cytosol)
   Genes: fabI
   Note: *JAB 06/22/14 - fabI (nad specific); JAB 12/19/13 - fatty acid and lipid pathways from Burk mods, GPRs double checked by JAB

109. 4-methyl-3-oxo-pentanoyl-ACP:NADP+ oxidoreductase, EC 1.1.1.0
   NADPH + H+ + 4-methyl-3-oxo-pentanoyl-ACP <-> NADP + 4-methyl-3-hydroxy-pentanoyl-ACP  (cytosol)
   Genes: fabG
   Note: *JAB 02/19/14 - PA2967 is fabG (nadp specific), PA4389 is not annotated but a good match to PA2967 and apparently essential. Removing PA4389 for now because PA2967 is the canonical gene performing this function and has been studied, Other genes removed include: (PA1827) or (PA4089) or (PA2142) or (PA5524) *JAB 12/19/13 - fatty acid and lipid pathways from Burk mods, GPRs double checked by JAB

110. 4-methyl-3-hydroxy-pentanoyl-ACP hydro-lyase, EC 4.2.1.0
   4-methyl-3-hydroxy-pentanoyl-ACP <-> H2O + 4-methyl-trans-pent-2-enoyl-ACP  (cytosol)
   Genes: fabZ
   Note: *JAB 12/19/13 - fatty acid and lipid pathways from Burk mods, GPRs double checked by JAB

111. 4-methyl-trans-pent-2-enoyl-ACP:NAD+ oxidoreductase (A-specific), EC 1.3.1.0
   NADH + H+ + 4-methyl-trans-pent-2-enoyl-ACP -> NAD + 4-methyl-pentanoyl-ACP  (cytosol)
   Genes: fabI
   Note: *JAB 06/22/14 - fabI (nad specific); JAB 12/19/13 - fatty acid and lipid pathways from Burk mods, GPRs double checked by JAB

112. 4-methyl-3-oxo-hexanoyl-ACP:NADP+ oxidoreductase, EC 1.1.1.0
   NADPH + H+ + 4-methyl-3-oxo-hexanoyl-ACP <-> NADP + 4-methyl-3-hydroxy-hexanoyl-ACP  (cytosol)
   Genes: fabG
   Note: *JAB 02/19/14 - PA2967 is fabG (nadp specific), PA4389 is not annotated but a good match to PA2967 and apparently essential. Removing PA4389 for now because PA2967 is the canonical gene performing this function and has been studied, Other genes removed include: (PA1827) or (PA4089) or (PA2142) or (PA5524) *JAB 12/19/13 - fatty acid and lipid pathways from Burk mods, GPRs double checked by JAB

113. 4-methyl-3-hydroxy-hexanoyl-ACP hydro-lyase, EC 4.2.1.0
   4-methyl-3-hydroxy-hexanoyl-ACP <-> H2O + 4-methyl-trans-hex-2-enoyl-ACP  (cytosol)
   Genes: fabZ
   Note: *JAB 12/19/13 - fatty acid and lipid pathways from Burk mods, GPRs double checked by JAB

114. 4-methyl-trans-hex-2-enoyl-ACP:NAD+ oxidoreductase (A-specific), EC 1.3.1.0
   NADH + H+ + 4-methyl-trans-hex-2-enoyl-ACP -> NAD + 4-methyl-hexanoyl-ACP  (cytosol)
   Genes: fabI
   Note: *JAB 06/22/14 - fabI (nad specific); JAB 12/19/13 - fatty acid and lipid pathways from Burk mods, GPRs double checked by JAB

115. Dodecanoyl-[acyl-carrier protein]: malonyl-CoA  C-acyltransferase, EC 1.3.1.9, 2.3.1.86
   NADH + H+ + (2E)-Dodecenoyl-[acp] -> NAD + Dodecanoyl-ACP  (cytosol)
   Genes: fabI
   KEGG R04724
   Note: *JAB 06/22/14 - fabI (nad specific)

116. (3R)-3-Hydroxybutanoyl-[acyl-carrier-protein] hydro-lyase, EC 2.3.1.85, 2.3.1.86, 4.2.1.58, 4.2.1.60, 4.2.1.61
   (R)-3-Hydroxydecanoyl-[acyl-carrier protein] <-> H2O + (2E)-Decenoyl-[acp]  (cytosol)
   Genes: fabZ or fabA
   KEGG R04535

117. Enoyl-[acyl-carrier-protein] reductase (NADPH) (n-C10:0), EC 1.3.1.10, 2.3.1.85, 2.3.1.86
   NADPH + H+ + (2E)-Decenoyl-[acp] -> NADP + Decanoyl-ACP  (cytosol)
   Genes: PA14_45430
   KEGG R04962; MetaNetX MNXR68769
   Note: *JAB 06/29/14 - reference from PGD to nadp specificity; *JAB 12/12/13 - req. for cpd15531[c] synthesis, direct translation from Burk for lipid pathway GPRs, needs curation based on literature, originally (BCAL2689 - 1e-62) or (BCAL1425 - no match geq1e-30)

118. Decanoyl-[acyl-carrier protein]:malonyl-CoA  C-acyltransferase, EC 1.3.1.9, 2.3.1.86
   NADH + H+ + (2E)-Decenoyl-[acp] -> NAD + Decanoyl-ACP  (cytosol)
   Genes: fabI
   KEGG R04961
   Note: *JAB 06/22/14 - fabI (nad specific)

119. PA180181S, EC 2.3.1.51
   Octadecenoyl-ACP + 1-octadecanoyl-sn-glycerol 3-phosphate -> pa180181 + ACP  (cytosol)
   Genes: PA14_00060 or PA14_31750
   Note: *PY 04/15/14 Added for the biomass production of clpn190cyc. Taken from Burk. Genes are orthologs from Burk. Closest match to BCAL3137 was PA4351 with E-value of 2E-35, so excluded that one.

120. CDP-diacylglycerol synthetase (n-C18:0 18:1), EC 2.7.7.41
   pa180181 + CTP -> CDP-pa180181 + PPi  (cytosol)
   Genes: cdsA or cdsA
   Note: *PY 04/15/14 Added for the biomass production of clpn190cyc. Taken from Burk. Genes are orthologs from Burk.

121. Phosphatidylserine syntase (n-C18:0 18:1), EC 2.7.8.8
   CDP-pa180181 + L-Serine -> ps180181 + CMP + H+  (cytosol)
   Genes: pssA
   Note: *PY 04/15/14 Added for the biomass production of PE190cyc. Taken from Burk. Gene is ortholog from Burk.

122. (3R)-3-Hydroxybutanoyl-[acyl-carrier-protein] hydro-lyase, EC 2.3.1.85, 2.3.1.86, 4.2.1.58, 4.2.1.59, 4.2.1.61
   (R)-3-Hydroxyoctanoyl-[acyl-carrier protein] <-> H2O + (2E)-Octenoyl-[acp]  (cytosol)
   Genes: fabA or fabZ
   KEGG R04537

123. Enoyl-[acyl-carrier-protein] reductase (NADPH) (n-C8:0), EC 1.3.1.10, 2.3.1.85, 2.3.1.86
   NADPH + H+ + (2E)-Octenoyl-[acp] -> NADP + Octanoyl-ACP  (cytosol)
   Genes: PA14_45430
   KEGG R04959; MetaNetX MNXR68783
   Note: *JAB 06/29/14 - reference from PGD to nadp specificity; *JAB 12/12/13 - req. for cpd15531[c] synthesis, direct translation from Burk for lipid pathway GPRs, needs curation based on literature, originally (BCAL2689 - 1e-62) or (BCAL1425 - no match geq1e-30)

124. Enoyl-[acyl-carrier-protein] reductase (NADH) (n-C8:0), EC 1.3.1.9, 2.3.1.-, 2.3.1.86
   NADH + H+ + (2E)-Octenoyl-[acp] -> NAD + Octanoyl-ACP  (cytosol)
   Genes: fabI
   KEGG R04958; MetaNetX MNXR68782
   Note: *JAB 06/22/14 - fabI (nad specific); JAB 01/31/14 - switched reaction directionality syntax, function still matches SEED/MetaCyc

125. (3R)-3-Hydroxybutanoyl-[acyl-carrier-protein] hydro-lyase, EC 4.2.1.58
   (R)-3-Hydroxybutanoyl-[acyl-carrier protein] <-> H2O + But-2-enoyl-[acyl-carrier protein]  (cytosol)
   Genes: fabA or fabZ
   KEGG R04428

126. Enoyl-[acyl-carrier-protein] reductase (NADPH) (n-C4:0), EC 1.3.1.10, 2.3.1.86
   NADPH + H+ + But-2-enoyl-[acyl-carrier protein] -> NADP + Butyryl-ACP  (cytosol)
   Genes: PA14_45430
   KEGG R04430; MetaNetX MNXR1844
   Note: *JAB 06/29/14 - reference from PGD to nadp specificity; *JAB 12/12/13 - req. for cpd15531[c] synthesis, direct translation from Burk for lipid pathway GPRs, needs curation based on literature, originally (BCAL2689 - 1e-62) or (BCAL1425 - no match geq1e-30)

127. Butyryl-[acyl-carrier protein]:malonyl-CoA C-acyltransferase, EC 1.3.1.9, 2.3.1.86
   NADH + H+ + But-2-enoyl-[acyl-carrier protein] -> NAD + Butyryl-ACP  (cytosol)
   Genes: fabI
   KEGG R04429
   Note: *JAB 06/22/14 - fabI (nad specific)

128. (3R)-3-Hydroxybutanoyl-[acyl-carrier-protein] hydro-lyase, EC 2.3.1.85, 2.3.1.86, 4.2.1.58
   D-3-Hydroxyhexanoyl-[acp] <-> H2O + (2E)-Hexenoyl-[acp]  (cytosol)
   Genes: fabA or fabZ
   KEGG R04954

129. Enoyl-[acyl-carrier-protein] reductase (NADPH) (n-C6:0), EC 1.3.1.10, 2.3.1.85, 2.3.1.86
   NADPH + H+ + (2E)-Hexenoyl-[acp] -> NADP + Hexanoyl-ACP  (cytosol)
   Genes: PA14_45430
   KEGG R04956; MetaNetX MNXR68781
   Note: *JAB 06/29/14 - reference from PGD to nadp specificity; *JAB 12/12/13 - req. for cpd15531[c] synthesis, direct translation from Burk for lipid pathway GPRs, needs curation based on literature, originally (BCAL2689 - 1e-62) or (BCAL1425 - no match geq1e-30)

130. Enoyl-[acyl-carrier-protein] reductase (NADH) (n-C6:0), EC 1.3.1.9, 2.3.1.-, 2.3.1.86
   NADH + H+ + (2E)-Hexenoyl-[acp] -> NAD + Hexanoyl-ACP  (cytosol)
   Genes: fabI
   KEGG R04955; MetaNetX MNXR68780
   Note: *JAB 06/22/14 - fabI (nad specific)

131. (3R)-3-Hydroxyoctadecanoyl-[acyl-carrier-protein] hydro-lyase
   (3R)-3-Hydroxyoctadecanoyl-[acyl-carrier protein] <-> H2O + trans-octadec-2-enoyl-[acyl-carrier protein]  (cytosol)
   Genes: fabA or fabZ
   Note: *ASB 03/25/14 - tentative subsystem assigment

132. enoyl-[acyl-carrier-protein] reductase (NADH) (n-C18:0), EC 1.3.1.9
   NADH + H+ + trans-octadec-2-enoyl-[acyl-carrier protein] -> NAD + Octadecanoyl-ACP  (cytosol)
   Genes: fabI
   MetaNetX MNXR82415
   Note: *JAB 06/22/14 - fabI (nad specific);ASB 03/25/14 - tentative subsystem assignment

133. (3R)-3-Hydroxypalmitoyl-[acyl-carrier-protein] hydro-lyase, EC 2.3.1.85, 2.3.1.86, 4.2.1.59
   R-3-hydroxypalmitoyl-acyl-carrierprotein- <-> H2O + Hexadecenoyl-ACP  (cytosol)
   Genes: fabA or fabZ
   Note: *ASB 02/18/14 - PA1610 and PA3645 have overlapping substrate specificity.

134. Hexadecanoyl-[acyl-carrier protein]:malonyl-CoA  C-acyltransferase
   NADH + H+ + Hexadecenoyl-ACP -> NAD + Palmitoyl-ACP  (cytosol)
   Genes: fabI
   Note: *JAB 06/22/14 - fabI (nad specific); ASB 03/25/14 - tentative subsystem assignment; JAB 01/31/14 - swapped reaction direction syntax, functionality same as in SEED/MetaCy

135. PA160161S, EC 2.3.1.51
   Hexadecenoyl-ACP + 1-hexadecanoyl-sn-glycerol 3-phosphate -> pa160161 + ACP  (cytosol)
   Genes: PA14_00060 or PA14_31750
   Note: *PY 04/15/14 Added for the biomass production of clpn170cyc. Taken from Burk. Genes are orthologs from Burk. Closest match to BCAL3137 was PA4351 with E-value of 2E-35, so excluded that one.

136. CDP-diacylglycerol synthetase (n-C16:0 16:1), EC 2.7.7.41
   pa160161 + CTP -> CDP-pa160161 + PPi  (cytosol)
   Genes: cdsA or cdsA
   Note: *PY 04/15/14 Added for the biomass production of clpn170cyc. Taken from Burk. Genes are orthologs from Burk.

137. Phosphatidylserine syntase (n-C16:0 16:1), EC 2.7.8.8
   CDP-pa160161 + L-Serine -> ps160161 + CMP + H+  (cytosol)
   Genes: pssA
   Note: *PY 04/15/14 Added for the biomass production of PE170cyc. Taken from Burk. Gene is ortholog from Burk.

138. (3R)-3-Hydroxypalmitoyl-[acyl-carrier-protein] hydro-lyase
   HMA <-> H2O + Tetradecenoyl-ACP  (cytosol)
   Genes: fabA or fabZ
   Note: *ASB 03/25/14 - tentative subsystem assigment

139. Myristoyl-[acyl-carrier protein] synthase
   NADH + H+ + Tetradecenoyl-ACP -> NAD + Myristoyl-ACP  (cytosol)
   Genes: fabI
   Note: *JAB 06/22/14 - fabI (nad specific); ASB 03/25/14 - tentative subsystem assignment

140. S-2-hydroxymyristoyl-ACP synthase
   0.5 O2 + Myristoyl-ACP -> S-2-hydroxymyristoyl-[acyl-carrier protein]  (cytosol)
   Genes: lpxO1 or lpxO2
   Note: *JAB 04/02/14 - made forward to prevent O2 generation in anaerobic conditions; *ASB 03/28/14 - tentative subsystem assignment

141. (3R)-3-Hydroxypalmitoyl-[acyl-carrier-protein] hydro-lyase, EC 2.3.1.85, 2.3.1.86, 4.2.1.61
   R-3-hydroxypalmitoyl-acyl-carrierprotein- <-> H2O + (2E)-Hexadecenoyl-[acp]  (cytosol)
   Genes: fabZ
   KEGG R04544
   Note: *JAB 12/12/13 - req. for cpd15531[c] synthesis, direct translation from Burk for lipid pathway GPRs, needs curation based on literature, originally BCAL2080

142. Hexadecanoyl-[acyl-carrier protein:malonyl-CoA, EC 1.3.1.10, 2.3.1.85
   NADPH + H+ + (2E)-Hexadecenoyl-[acp] -> NADP + hexadecanoyl-acp  (cytosol)
   Genes: PA14_45430
   KEGG R04970
   Note: *JAB 06/29/14 - reference from PGD to nadp specificity; *JAB 12/12/13 - req. for cpd15531[c] synthesis, direct translation from Burk for lipid pathway GPRs, needs curation based on literature, originally (BCAL2689 - 1e-62) or (BCAL1425 - no match geq1e-30)

143. Hexadecanoyl-[acyl-carrier protein]:malonyl-CoA, EC 1.3.1.9, 2.3.1.86
   NADH + H+ + (2E)-Hexadecenoyl-[acp] -> NAD + hexadecanoyl-acp  (cytosol)
   Genes: fabI
   KEGG R04969
   Note: *JAB 06/22/14 - fabI (nad specific); JAB 12/19/13 - fatty acid and lipid pathways from Burk mods, GPRs double checked by JAB

144. (3R)-3-Hydroxypalmitoyl-[acyl-carrier-protein] hydro-lyase, EC 2.3.1.85, 2.3.1.86, 4.2.1.61
   HMA <-> H2O + (2E)-Tetradecenoyl-[acp]  (cytosol)
   Genes: fabZ
   KEGG R04568
   Note: *JAB 12/19/13 - fatty acid and lipid pathways from Burk mods, GPRs double checked by JAB

145. Tetradecanoyl-[acyl-carrier protein]:malonyl-CoA, EC 1.3.1.10, 2.3.1.85
   NADPH + H+ + (2E)-Tetradecenoyl-[acp] -> NADP + Myristoyl-ACP  (cytosol)
   Genes: PA14_45430
   KEGG R04967
   Note: *JAB 06/29/14 - reference from PGD to nadp specificity; *JAB 12/12/13 - req. for cpd15531[c] synthesis, direct translation from Burk for lipid pathway GPRs, needs curation based on literature, originally (BCAL2689 - 1e-62) or (BCAL1425 - no match geq1e-30)

146. Tetradecanoyl-[acyl-carrier protein]:malonyl-CoA, EC 1.3.1.9, 2.3.1.86
   NADH + H+ + (2E)-Tetradecenoyl-[acp] -> NAD + Myristoyl-ACP  (cytosol)
   Genes: fabI
   KEGG R04966
   Note: *JAB 06/22/14 - fabI (nad specific); JAB 12/19/13 - fatty acid and lipid pathways from Burk mods, GPRs double checked by JAB

147. Biotin carboxylase, EC 6.3.4.14
   ATP + H2CO3 + Holo-[carboxylase] <-> ADP + Phosphate + H+ + Carboxybiotin-carboxyl-carrier protein  (cytosol)
   Genes: accC
   KEGG R04385; MetaNetX MNXR48675

Subsystem: Fatty acid biosynthesis